CRK (Homo sapiens): relations recorded in PhosphoSitePlus

CRK has its phosphorylation controlled by ABL1 [PMID 8194526, 9642287, 11314030, 11380621, 12198159, 12799422 and 24 more]; ABL2 [PMID 8194526, 9642287, 11314030, 11380621, 12198159, 12799422 and 21 more]; PAK1 [PMID 19651622, 20068231, 20071362, 20736484, 22424773, 22496350 and 8 more].